Nair2015 - Interaction between neuromodulators via GPCRs - Effect on cAMP/PKA signaling (D1 Neuron) (BioModels BIOMD0000000635) (part 3 of 3)

Organism: Mus musculus
Publication: PMID 26468202
Annotated as: GO:0004016, GO:0004930, GO:0007212, GO:0090494

Nair2015 - Interaction between neuromodulators via GPCRs - Effect on cAMP/PKA signaling (D1 Neuron)
This model is described in the article:
Sensing Positive versus Negative Reward Signals through Adenylyl Cyclase-Coupled GPCRs in Direct and Indirect Pathway Striatal Medium Spiny Neurons.
Nair AG, Gutierrez-Arenas O, Eriksson O, Vincent P, Hellgren Kotaleski J.
J. Neurosci. 2015 Oct; 35(41): 14017-14030
Abstract:
Transient changes in striatal dopamine (DA) concentration are considered to encode a reward prediction error (RPE) in reinforcement learning tasks. Often, a phasic DA change occurs concomitantly with a dip in striatal acetylcholine (ACh), whereas other neuromodulators, such as adenosine (Adn), change slowly. There are abundant adenylyl cyclase (AC) coupled GPCRs for these neuromodulators in striatal medium spiny neurons (MSNs), which play important roles in plasticity. However, little is known about the interaction between these neuromodulators via GPCRs. The interaction between these transient neuromodulator changes and the effect on cAMP/PKA signaling via Golf- and Gi/o-coupled GPCR are studied here using quantitative kinetic modeling. The simulations suggest that, under basal conditions, cAMP/PKA signaling could be significantly inhibited in D1R+ MSNs via ACh/M4R/Gi/o and an ACh dip is required to gate a subset of D1R/Golf-dependent PKA activation. Furthermore, the interaction between ACh dip and DA peak, via D1R and M4R, is synergistic. In a similar fashion, PKA signaling in D2+ MSNs is under basal inhibition via D2R/Gi/o and a DA dip leads to a PKA increase by disinhibiting A2aR/Golf, but D2+ MSNs could also respond to the DA peak via other intracellular pathways. This study highlights the similarity between the two types of MSNs in terms of high basal AC inhibition by Gi/o and the importance of interactions between Gi/o and Golf signaling, but at the same time predicts differences between them with regard to the sign of RPE responsible for PKA activation.Dopamine transients are considered to carry reward-related signal in reinforcement learning. An increase in dopamine concentration is associated with an unexpected reward or salient stimuli, whereas a decrease is produced by omission of an expected reward. Often dopamine transients are accompanied by other neuromodulatory signals, such as acetylcholine and adenosine. We highlight the importance of interaction between acetylcholine, dopamine, and adenosine signals via adenylyl-cyclase coupled GPCRs in shaping the dopamine-dependent cAMP/PKA signaling in striatal neurons. Specifically, a dopamine peak and an acetylcholine dip must interact, via D1 and M4 receptor, and a dopamine dip must interact with adenosine tone, via D2 and A2a receptor, in direct and indirect pathway neurons, respectively, to have any significant downstream PKA activation.

76. irrevreaction_15: AC5CaGaolfGTPGaiGTP*ATP => cAMP + AC5CaGaolfGTPGaiGTP
   rate = mw26af457f_7462_4410_a392_e0bbb6071ea5 * mw1a6a8649_d7cb_4379_983a_cca2acac3112 * mw07c7392b_8d89_4b94_97c5_59f7e256b6f2
   Reactome R-MMU-170676
   This identifier may not work in the pathway browser, but works properly when entered into reactome.org search bar.
77. irrevreaction_16: cAMP + AC5CaGaolfGTPGaiGTP => AC5CaGaolfGTPGaiGTP*ATP
   rate = mw26af457f_7462_4410_a392_e0bbb6071ea5 * mw86fd6328_2ac3_4dc0_97a2_698cf44eed12 * mw1c97b02d_169a_4eb8_bc84_1be57c51a255 * mw2badefa3_32e8_4b66_9e69_245d9ec74e33
   Reactome R-MMU-170676
   This identifier may not work in the pathway browser, but works properly when entered into reactome.org search bar.
78. irrevreaction_17: AC5CaGaiGTP*ATP => cAMP + AC5CaGaiGTP
   rate = mw26af457f_7462_4410_a392_e0bbb6071ea5 * mwc728d91d_7616_43db_bd1d_55e49e9c026a * mw56dff932_134c_4d88_a611_daad00623fd0
   Reactome R-MMU-170676
   This identifier may not work in the pathway browser, but works properly when entered into reactome.org search bar.
79. irrevreaction_18: cAMP + AC5CaGaiGTP => AC5CaGaiGTP*ATP
   rate = mw26af457f_7462_4410_a392_e0bbb6071ea5 * mwdb2a670f_13fb_4bda_8c72_d706c6bc37e9 * mw1c97b02d_169a_4eb8_bc84_1be57c51a255 * mwed1b3928_8d78_44d1_aee7_9d11d6437cfc
   Reactome R-MMU-170676
   This identifier may not work in the pathway browser, but works properly when entered into reactome.org search bar.
80. irrevreaction_19: AC5Ca*ATP => cAMP + AC5Ca
   rate = mw26af457f_7462_4410_a392_e0bbb6071ea5 * mw65cae8fe_0eac_4792_88bf_2dfb441030e5 * mw619502c3_e319_4e29_a677_b2b5f74fc2cf
   Reactome R-MMU-442715
81. irrevreaction_20: cAMP + AC5Ca => AC5Ca*ATP
   rate = mw26af457f_7462_4410_a392_e0bbb6071ea5 * mw515fcf69_b724_40d9_84ba_5f92d75ae5a7 * mw1c97b02d_169a_4eb8_bc84_1be57c51a255 * mw7df45520_98cc_4c0b_91a7_c6e7297de98a
   Reactome R-MMU-442715
82. irrevreaction_21: AC5CaGaolfGTP*ATP => cAMP + AC5CaGaolfGTP
   rate = mw26af457f_7462_4410_a392_e0bbb6071ea5 * mwb0a6bd5e_87a0_425c_a5c7_ea69903e0bf3 * mwbae3bd11_0ab4_4587_a931_9c5dc5e777ba
   Reactome R-MMU-170676
   This identifier may not work in the pathway browser, but works properly when entered into reactome.org search bar.
83. irrevreaction_22: cAMP + AC5CaGaolfGTP => AC5CaGaolfGTP*ATP
   rate = mw26af457f_7462_4410_a392_e0bbb6071ea5 * mw034d8151_fae1_4738_b675_39c38a58118d * mw1c97b02d_169a_4eb8_bc84_1be57c51a255 * mw42919ead_5972_4151_85ac_fcc88ca105a6
   Reactome R-MMU-170676
   This identifier may not work in the pathway browser, but works properly when entered into reactome.org search bar.
84. irrevreaction_23: AC5GaolfGTP => AC5 + GaolfGDP
   rate = mw26af457f_7462_4410_a392_e0bbb6071ea5 * mw8db06baf_d8bb_4a1a_b415_2d51fa1e53ba * mwfe9ed415_d5af_469c_a549_d8981f1eb01f
   GO:0003924
85. irrevreaction_24: AC5CaGaolfGTP => AC5Ca + GaolfGDP
   rate = mw26af457f_7462_4410_a392_e0bbb6071ea5 * mw8db06baf_d8bb_4a1a_b415_2d51fa1e53ba * mw42919ead_5972_4151_85ac_fcc88ca105a6
   GO:0003924
86. irrevreaction_25: AC5CaGaiGTP => AC5Ca + GaiGDP
   rate = mw26af457f_7462_4410_a392_e0bbb6071ea5 * mwcabc0868_2435_4850_964b_e3ddee39f5ad * mwed1b3928_8d78_44d1_aee7_9d11d6437cfc
   GO:0003924
87. irrevreaction_26: AC5GaiGTP => AC5 + GaiGDP
   rate = mw26af457f_7462_4410_a392_e0bbb6071ea5 * mwcabc0868_2435_4850_964b_e3ddee39f5ad * mw29ba9e7c_6865_4817_8775_be2dbc29651e
   GO:0003924
88. irrevreaction_27: AC5GaolfGTPGaiGTP => AC5GaiGTP + GaolfGDP
   rate = mw26af457f_7462_4410_a392_e0bbb6071ea5 * mw8db06baf_d8bb_4a1a_b415_2d51fa1e53ba * mwd794c746_c826_4ba1_9e09_a9d1e122d925
   GO:0003924
89. irrevreaction_28: AC5GaolfGTPGaiGTP => AC5GaolfGTP + GaiGDP
   rate = mw26af457f_7462_4410_a392_e0bbb6071ea5 * mwcabc0868_2435_4850_964b_e3ddee39f5ad * mwd794c746_c826_4ba1_9e09_a9d1e122d925
   GO:0003924
90. irrevreaction_29: AC5CaGaolfGTPGaiGTP => AC5CaGaiGTP + GaolfGDP
   rate = mw26af457f_7462_4410_a392_e0bbb6071ea5 * mw8db06baf_d8bb_4a1a_b415_2d51fa1e53ba * mw2badefa3_32e8_4b66_9e69_245d9ec74e33
   GO:0003924
91. irrevreaction_30: AC5CaGaolfGTPGaiGTP => AC5CaGaolfGTP + GaiGDP
   rate = mw26af457f_7462_4410_a392_e0bbb6071ea5 * mwcabc0868_2435_4850_964b_e3ddee39f5ad * mw2badefa3_32e8_4b66_9e69_245d9ec74e33
   GO:0003924
92. irrevreaction_31: AC5GaolfGTPGaiGTP*ATP => GaiGDP + AC5GaolfGTP*ATP
   rate = mw26af457f_7462_4410_a392_e0bbb6071ea5 * mwcabc0868_2435_4850_964b_e3ddee39f5ad * mw0a10f9cb_3f4b_4bfa_ace9_0ecd2bd74b5e
   GO:0003924
93. irrevreaction_32: AC5GaiGTP*ATP => AC5*ATP + GaiGDP
   rate = mw26af457f_7462_4410_a392_e0bbb6071ea5 * mwcabc0868_2435_4850_964b_e3ddee39f5ad * mw2075d2cf_955e_4150_98b8_847103c53845
   GO:0003924
94. irrevreaction_33: AC5GaolfGTPGaiGTP*ATP => AC5GaiGTP*ATP + GaolfGDP
   rate = mw26af457f_7462_4410_a392_e0bbb6071ea5 * mw8db06baf_d8bb_4a1a_b415_2d51fa1e53ba * mw0a10f9cb_3f4b_4bfa_ace9_0ecd2bd74b5e
   GO:0003924
95. irrevreaction_34: AC5GaolfGTP*ATP => AC5*ATP + GaolfGDP
   rate = mw26af457f_7462_4410_a392_e0bbb6071ea5 * mw8db06baf_d8bb_4a1a_b415_2d51fa1e53ba * mw166e3335_56c3_41ef_af0f_b583860991c1
   GO:0003924
96. irrevreaction_35: AC5CaGaolfGTP*ATP => AC5Ca*ATP + GaolfGDP
   rate = mw26af457f_7462_4410_a392_e0bbb6071ea5 * mw8db06baf_d8bb_4a1a_b415_2d51fa1e53ba * mwbae3bd11_0ab4_4587_a931_9c5dc5e777ba
   GO:0003924
97. irrevreaction_36: AC5CaGaolfGTPGaiGTP*ATP => AC5CaGaolfGTP*ATP + GaiGDP
   rate = mw26af457f_7462_4410_a392_e0bbb6071ea5 * mwcabc0868_2435_4850_964b_e3ddee39f5ad * mw07c7392b_8d89_4b94_97c5_59f7e256b6f2
   GO:0003924
98. irrevreaction_37: AC5CaGaiGTP*ATP => AC5Ca*ATP + GaiGDP
   rate = mw26af457f_7462_4410_a392_e0bbb6071ea5 * mwcabc0868_2435_4850_964b_e3ddee39f5ad * mw56dff932_134c_4d88_a611_daad00623fd0
   GO:0003924
99. irrevreaction_38: AC5CaGaolfGTPGaiGTP*ATP => AC5CaGaiGTP*ATP + GaolfGDP
   rate = mw26af457f_7462_4410_a392_e0bbb6071ea5 * mw8db06baf_d8bb_4a1a_b415_2d51fa1e53ba * mw07c7392b_8d89_4b94_97c5_59f7e256b6f2
   GO:0003924
100. irrevreaction_39: PDE4*cAMP => PDE4 + AMP
   rate = mw26af457f_7462_4410_a392_e0bbb6071ea5 * mwa4148cd1_a298_447c_aea8_226688c3f526 * mwf46d3666_f0f3_4f05_9603_d7e6bb69005e
   GO:0004115
101. irrevreaction_40: PDE10*cAMP => PDE10 + AMP
   rate = mw26af457f_7462_4410_a392_e0bbb6071ea5 * mwf633f298_303f_46d1_b644_ae07ae366f45 * mw6e845d87_603e_4463_874d_866f554303df
   GO:0004115
102. irrevreaction_41: PDE10c*cAMP => PDE10c + AMP
   rate = mw26af457f_7462_4410_a392_e0bbb6071ea5 * mwac1bc66c_2623_47e6_a76d_c1629d962be5 * mw1f3b8982_3b8c_42b6_8b0f_49b037cbda43
   GO:0004115
103. irrevreaction_42: PKAc*D32 => D32p34 + PKAc
   rate = mw26af457f_7462_4410_a392_e0bbb6071ea5 * mw2561b5ab_39c9_4453_99d8_f0f37779b63a * mw4179e1ff_9035_4c67_a67c_099e25beb9b0
   GO:0004672
104. irrevreaction_43: PKAc*B56PP2A => B56PP2Ap + PKAc
   rate = mw26af457f_7462_4410_a392_e0bbb6071ea5 * mwe5d8a08f_c74e_4618_892c_41c71a57cade * mwe8cc261d_af39_4e88_8a65_a4994dcea2ff
   GO:0004672
105. irrevreaction_44: CDK5*D32 => CDK5 + D32p75
   rate = mw26af457f_7462_4410_a392_e0bbb6071ea5 * mwed967767_31e4_4e9e_8117_5372f9f4f79a * mw0130a500_18e9_470f_9fac_70af44dc4a9e
   GO:0097472
106. irrevreaction_45: B56PP2Ap*D32p75 => B56PP2Ap + DARPP32
   rate = mw26af457f_7462_4410_a392_e0bbb6071ea5 * mw6bf18344_b899_4a62_ac8d_5f8bdd4bbe2f * mw3a3e53fb_bbbf_4433_9f75_a12610dbc312
   GO:0004722
107. irrevreaction_46: B72PP2A*D32p75 => B72PP2A + DARPP32
   rate = mw26af457f_7462_4410_a392_e0bbb6071ea5 * mw6af7af00_75ac_4f58_8383_7047a5fb5181 * mw0459271f_3b39_40a4_948f_aed773482cfc
   GO:0004722
108. irrevreaction_47: B72PP2ACa*D32p75 => B72PPA2Ca + DARPP32
   rate = mw26af457f_7462_4410_a392_e0bbb6071ea5 * mw4d0140a3_fd9c_4adb_9be0_63d4612400ee * mw9bfd7713_4c48_492c_8583_006bf1b54a1b
   GO:0004722
109. irrevreaction_48: B56PP2A*D32p75 => B56PP2A + DARPP32
   rate = mw26af457f_7462_4410_a392_e0bbb6071ea5 * mw88c9326a_fbe9_4dd8_aded_b5be3f012691 * mwde741b91_d5bf_44a9_ad45_404d7259d051
   GO:0004722
110. irrevreaction_49: B72PP2ACa*D32p34 => B72PPA2Ca + DARPP32
   rate = mw26af457f_7462_4410_a392_e0bbb6071ea5 * mwdcc4ce84_732d_4f5b_84e2_e5b93617200b * mw8825a609_0983_4fb4_a264_e2f7e43d17b3
   GO:0004722
111. irrevreaction_50: B72PP2A*D32p34 => DARPP32 + B72PP2A
   rate = mw26af457f_7462_4410_a392_e0bbb6071ea5 * mwdcc4ce84_732d_4f5b_84e2_e5b93617200b * mwa9e7a93f_2393_4220_9ac8_79a02d068dc3
   GO:0004722
112. irrevreaction_51: PP2Bc*D32p34 => DARPP32 + PP2Bc
   rate = mw26af457f_7462_4410_a392_e0bbb6071ea5 * mw62c51fcf_c107_4d3c_849e_9b168df54490 * mwcf1bb70c_9d0b_4e82_b58a_6f8e73208af9
   GO:0033192
113. irrevreaction_52: B56PP2Ap => B56PP2A
   rate = mw26af457f_7462_4410_a392_e0bbb6071ea5 * mw3a56b314_299f_48d2_a179_97bf6a30f38f * mw9417144e_14b1_40d9_bd4b_ccd9f4714305
   GO:0034049

Rules and equations
- totalActivePKA = mwcfcf2e7f_907a_4d25_812f_6c10a7293859 - mwb320746f_6a8c_4c8b_ae55_23db454339d8
- DApeak = 1 / (1 + exp((-ModelValue_132) * time + ModelValue_132 * ModelValue_133)) - 1 / (1 + exp((-ModelValue_132) * time + ModelValue_132 * (ModelValue_133 + ModelValue_134)))
- DApeak_minimum = ModelValue_135
- mwbe974953_e869_4622_b4a8_745555c8d7fd = ModelValue_135 + ModelValue_130 * (ModelValue_137 - ModelValue_136) * DApeak
- AChdip = 1 - 1 / (1 + exp((-ModelValue_140) * time + ModelValue_140 * ModelValue_141)) + 1 / (1 + exp((-ModelValue_140) * time + ModelValue_140 * (ModelValue_141 + ModelValue_142)))
- AChdip_maximum = ModelValue_143
- mw3e1a2fbf_37b1_490c_9528_6cb6bbf11b21 = (1 - ModelValue_138) * ModelValue_143 + ModelValue_138 * (ModelValue_144 + (ModelValue_145 - ModelValue_144) * AChdip)

Parameters
mw0060906c_a035_468c_aa1c_130959bcf15a (krM4R*Gi) = 90; mwffa5af7e_9155_4942_9424_cd94ac5018ed (kfM4R*Gi) = 0.012; mw3e479c87_36d8_4cda_a0a2_0ee2b658f51a (krPP2B*CaMCa2) = 3; mw0d101277_e2ba_402c_9635_f10e690a9313 (kfPP2B*CaMCa2) = 1; mwf3c85708_890c_45d1_bcbc_fe90e9ca792f (krPP2BCaMCa2*2Ca) = 10; mwfe873584_629a_46c8_aae9_fdacdb9ad266 (kfPP2BCaMCa2*2Ca) = 0.1; mwd6fae483_ca98_40de_bed9_5e2302f769f3 (krPP2BCaM*2Ca) = 0.91; mwd6652286_f31c_4bfd_a885_ed2f2ca149af (kfPP2BCaM*2Ca) = 0.006; mw4a930624_fcc1_4d08_8e24_9a0082418629 (kfPP1*D32p34) = 0.04; mw7419e1e3_b601_44a8_93ff_e5b31995791e (krPP1*D32p34) = 0.08; mwe2bf9c41_d94e_4ff4_a573_8ac4a12513b0 (kfPP2B*CaMCa4) = 1; mw810d8094_3a3e_494e_bd1b_fcd9e8ef1d17 (krPP2B*CaMCa4) = 3
mw269c014a_6379_44c3_813b_52d8145506e7 (kfB72PP2A*Ca) = 0.0001; mwc4c3d33d_b2b7_4ab2_a171_1864ea638ec0 (krB72PP2A*Ca) = 0.1; mw5557cb87_d4fa_44ba_b006_e67b44862136 (kfPP2B*CaM) = 1; mwe7952ed1_96f3_4d0c_8977_b6a2b4f26665 (krPP2B*CaM) = 30; mw2561b5ab_39c9_4453_99d8_f0f37779b63a (kcatPKAc*D32) = 10; mw5623544e_e7e1_439f_88d3_3b0cbea8ccf5 (kGaolfGTPase) = 30; mwa390f769_ebf1_4023_8af0_1c00e2a9bf82 (kfPP2Bc*D32p34) = 0.002; mw0beb6cc4_36bd_4022_8993_29f981652ebe (krPP2Bc*D32p34) = 1; mwb3fdecfc_6465_4e63_888a_7762f542c790 (kfB56PP2A*D32p75) = 0.0008; mw19a820fb_1581_4bf1_9577_9e20f3296159 (krB56PP2A*D32p75) = 6.4; mwf1c01e00_be7d_4a3b_af91_3dd9ab9cea62 (kfB56PP2Ap*D32p75) = 0.0015; mw34b74798_bd70_4456_a53b_9e1e46bb9750 (krB56PP2Ap*D32p75) = 10
mw6bf18344_b899_4a62_ac8d_5f8bdd4bbe2f (kcatB56PP2Ap*D32p75) = 8; mw88c9326a_fbe9_4dd8_aded_b5be3f012691 (kcatB56PP2A*D32p75) = 2.3; mw4d0140a3_fd9c_4adb_9be0_63d4612400ee (kcatB72PP2ACa*D32p75) = 5; mw6af7af00_75ac_4f58_8383_7047a5fb5181 (kcatB72PP2A*D32p75) = 1; mw2226fa14_2b95_45a6_8705_4b38073fc5f7 (kfB72PP2A*D32p75) = 0.0008; mw009f9583_4e96_4672_ab71_0ef4b697aa6f (krB72PP2A*D32p75) = 6.4; mwc44dc346_a522_4680_b81d_77540364e07c (kfB72PP2ACa*D32p75) = 0.0015; mw43aa8259_68fc_4f47_ad18_37eaa0a94b5a (krB72PP2ACa*D32p75) = 10; mw62c51fcf_c107_4d3c_849e_9b168df54490 (kcatPP2Bc*D32p34) = 10; mwed967767_31e4_4e9e_8117_5372f9f4f79a (kcatCDK5*D32) = 3; mwd05b4199_53ad_4807_9a8c_d93ce35be857 (kactGi) = 60; mwfcfb91ff_a495_41f9_bdff_fcef779112fd (kGiGTPase) = 30
mw5175a06e_3927_4993_9242_8f76b0aaf42f (kGiback) = 100; mw71a5a1e9_f803_46d7_bf5e_a4965ceef2e0 (kfM4RACh*Gi) = 1.2; mw13378d99_aa94_4d9d_a73e_9ec3830b6212 (krM4RACh*Gi) = 90; mw0a87aca4_d8f3_4058_83d0_7addc7e7b981 (kfPKA*2cAMP) = 0.00026; mwf79c6674_0a76_49e2_973d_6677fa109433 (krPKA*2cAMP) = 1; mw8deeabf3_8313_4e28_90be_ded2d2f045f3 (krPKAc*PKAr) = 10; mw535609a4_02d1_42d0_ba4b_dce4b2136617 (kfPKAc*PKAr) = 0.01; mw36eae1b1_84f0_42c3_ad0d_d27aa571346d (kfPKA2cAMP*2cAMP) = 0.000346; mwad5ebb51_1d46_40a7_b8d6_13ba4a466b92 (krPKA2cAMP*2cAMP) = 1; mw1b9e5266_efac_4696_a213_80f9f83d948a (kfCDK5*D32) = 0.0009; mwa27c20d8_b6ed_4617_a6f6_9af2752d3a33 (krCDK5*D32) = 2; mw0dd72d64_80e1_4f76_a444_fd175dbfab0c (kactGolf) = 15
mwa4148cd1_a298_447c_aea8_226688c3f526 (kcatPDE4*cAMP) = 2; mw1db20a7e_3972_4c3a_83c0_c6fcd7c9cb45 (kfPKAc*D32) = 0.0003; mw4e2575eb_3641_422c_b836_d854958d4d1e (krPKAc*D32) = 8; mw77fab49b_2ba6_4efe_9342_285f4fd3b7fa (kfPDE4*cAMP) = 0.01; mw05f4bef4_5e8d_4a92_bb74_cc0bb4c0260e (krPDE4*cAMP) = 1; mw36cb62c6_0b3c_4d1b_9001_3b37aa7477e2 (krPDE10*cAMP) = 9; mwac1bc66c_2623_47e6_a76d_c1629d962be5 (kcatPDE10c*cAMP) = 10; mwd1b16e73_4fcb_4e4c_9804_3137259ba749 (kfPDE10*cAMP) = 1e-06; mw0b1ccae3_37fa_4a23_a817_cd8fc458dc79 (kfcAMP*PDE10) = 0.1; mw6f753a0e_a7ec_4b4b_bcfc_edb95a3f1296 (krcAMP*PDE10) = 2; mwf633f298_303f_46d1_b644_ae07ae366f45 (kcatcAMP*PDE10) = 3; mw8186cb1d_66c4_4855_bcbb_82d75173ae8a (kcatAC5GaolfGTP*ATP) = 20
mw789c453f_f13d_467f_8f02_d5a714cda15d (kicatAC5GaolfGTP*ATP) = 0.084; mw98b63d59_8744_4e8c_8653_68ae1eb4ad40 (kcatAC5*ATP) = 1; mwaa3af366_350e_4f18_936b_6372dc484f82 (kicatAC5*ATP) = 0.0004; mwe4474191_0c92_406c_a6f5_4a167f541d36 (kcatAC5GaiGTP*ATP) = 0.25; mw17d612a2_c9d5_4251_8122_5f037fc630e3 (kicatAC5GaiGTP*ATP) = 0.00105; mwc728d91d_7616_43db_bd1d_55e49e9c026a (kcatAC5CaGaiGTP*ATP) = 0.125; mwdb2a670f_13fb_4bda_8c72_d706c6bc37e9 (kicatAC5CaGaiGTP*ATP) = 2.8125e-05; mw65cae8fe_0eac_4792_88bf_2dfb441030e5 (kcatAC5Ca*ATP) = 0.5; mw515fcf69_b724_40d9_84ba_5f92d75ae5a7 (kicatAC5Ca*ATP) = 0.00015; mwb0a6bd5e_87a0_425c_a5c7_ea69903e0bf3 (kcatAC5CaGaolfGTP*ATP) = 10; mw034d8151_fae1_4738_b675_39c38a58118d (kicatAC5CaGaolfGTP*ATP) = 0.022; mw80292f32_fd53_4b5d_872a_e21c2d90c52a (kfM4R*ACh) = 0.01
mw066c69e2_66da_4621_9180_bce71b7077c3 (kfM4RGi*ACh) = 1; mwefa9bb47_f13f_4a21_a62d_a4debcf7b52b (krM4RGi*ACh) = 90; mwce0df80f_1563_453d_b33d_a88f6b2c93b7 (krM4R*ACh) = 90; mw5301f7f5_60df_4eb9_ba3b_81e6519d1cbb (kcatAC5GaolfGTPGaiGTP*ATP) = 5; mw5f50df8c_48a1_4c29_9e24_cca9a1242ee5 (kicatAC5GaolfGTPGaiGTP*ATP) = 0.006; mw86fd6328_2ac3_4dc0_97a2_698cf44eed12 (kicatAC5CaGaolfGTPGaiGTP*ATP) = 0.00175; mw1a6a8649_d7cb_4379_983a_cca2acac3112 (kcatAC5CaGaolfGTPGaiGTP*ATP) = 2.5; mw9c2302f8_3d47_4247_a338_a02c53fc5331 (kfAC5*ATP) = 0.0001; mwb56b5ab7_47cc_4fbc_b68b_dfdc6be6d7a4 (kfAC5CaGaolfGTP*ATP) = 0.00055; mwa1bc2233_5bb9_4135_88ed_bb51640faec8 (kfAC5CaGaiGTP*ATP) = 5.625e-05; mw00f3118f_5d5a_48d0_bcc4_749d5f9dc73a (kfAC5CaGaolfGTPGaiGTP*ATP) = 0.000175; mw894b221b_266d_4277_ac01_83579ed103e6 (kfCaM*2Ca) = 0.006
mw2f090a45_946b_4587_a3e3_b29f3bb5c6ae (kGolfback) = 100; mw68039b16_b516_4fba_bedd_d4bbc1a23a02 (krCaM*2Ca) = 9.1; mw3a56b314_299f_48d2_a179_97bf6a30f38f (kdpB56PP2Ap) = 0.008; mweb9b200d_dd29_4618_9e73_cddabb464215 (krCaMCa2*2Ca) = 1000; mw2037ae7c_b1dc_4517_a61c_88a1f2bdcd12 (krPKAc*D32p75) = 1; mw690a2134_fb59_4061_be3b_929335ef629b (kfPKAc*B56PP2A) = 0.001; mwc0a23657_7f6c_4e0d_9f11_06b3ab5126f0 (krPKAc*B56PP2A) = 0.3; mw1cc91fa1_3a8e_456d_a05d_6ddd5df00d00 (kfCaMCa2*2Ca) = 0.1; mwe5d8a08f_c74e_4618_892c_41c71a57cade (kcatPKAc*B56PP2A) = 0.2; mw49e66b9c_64bd_428a_9090_15e4132e9781 (kfPKAc*D32p75) = 0.00037; mw72ceb3da_d538_4f25_8e69_f322eb0b5e57 (kfAC5GaolfGTP*ATP) = 0.00105; mw541807fb_7d9f_4788_9f21_cc62846b5826 (kfAC5GaiGTP*ATP) = 6.25e-05
mwb93138ce_a80b_4b26_b927_6b4a00651b64 (kfAC5GaolfGTPGaiGTP*ATP) = 0.0003; mw9510e553_a7fd_4c9a_b284_19b3cc01ae7d (kfAC5Ca*ATP) = 7.5e-05; mw448bd49f_40ad_46c9_81f6_3494057dc37d (kfD1R*Golf) = 0.003; mwa466eec8_9bc0_44d5_8027_d5925b378429 (krD1R*Golf) = 5; mwb17941e5_1ad5_42b9_98c6_e62b1a697dbb (kfD1RDA*Golf) = 0.003; mw8e4e88b6_60b3_43bd_8f5c_923712ee64ea (krD1RDA*Golf) = 5; mwe79f507b_73c9_4056_ae91_6244dcbc49bb (kfB72PP2A*D32p34) = 0.5; mw26206710_ba98_4010_9e5b_c3aae2ce29ec (krB72PP2A*D32p34) = 1; mwb494aae2_da19_4ac0_96e2_0dcd9440edc2 (krAC5X*ATP) = 1; mwdcc4ce84_732d_4f5b_84e2_e5b93617200b (kcatB72PP2A*D32p34) = 0.3; mw0a255671_d9ca_4384_a153_ce17e1111453 (kfAC5XGaolfGTP) = 0.2; mwe737a297_e5be_46ed_af75_ccc7428c3977 (kfAC5Ca) = 0.001
mw1ef56a9a_9d9b_4490_8fcd_53b7e50bf5d6 (kfAC5XGaiGTP) = 50; mwc52aebc2_571c_4f96_84ee_0613ae73db89 (kfAC5XNCGaiGTP) = 0.01; mw649b47b3_4c3a_4ac9_ae94_5c38ccf81e39 (kfAC5XNCGaolfGTP) = 0.002; mwcd307ee9_33da_4303_9c28_644ad2d1630c (krAC5XGaolfGTP) = 0.1; mwddcb8d81_9f5a_457e_a54c_a0c1b1f29f0b (krAC5Ca) = 0.9; mw6ae3f7a6_bf58_475e_930e_6bf7a79f3761 (krAC5XGaiGTP) = 5; mw9330e49a_b214_4807_b614_4241a4a12c43 (krAC5XNCGaiGTP) = 0.01; mwc911f28c_b62f_4269_84ed_d852f6da24f9 (krAC5XNCGaolfGTP) = 0.01; mw8db06baf_d8bb_4a1a_b415_2d51fa1e53ba (krgso) = 0.2; mwcabc0868_2435_4850_964b_e3ddee39f5ad (krgsi) = 30; mw96625ee0_4722_4eb5_bffe_35d025eed5bd (kcatPP1*AKAR3p) = 1.2; mw7b7d401f_2d71_4e93_aecd_137c48ec0077 (kfPP1*AKAR3p) = 0
mw933510ae_e91b_45c4_8ea2_8e4906c5005a (krPP1*AKAR3p) = 10; mw27bdb07d_1911_47b5_b7ac_4529f8290bc8 (kcatPKAc*AKAR3) = 3; mw562c936d_ea16_492e_8609_2afa7446db5d (kfPKAc*AKAR3) = 0; mw0ecded71_cb83_47e1_b11b_1784bf4dc75d (krPKAc*AKAR3) = 1; mw326e0065_b4f6_41ae_b1d0_66092dc5ebb2 (kfPDE10c*cAMP) = 0.13; mwca52f04a_bb5f_4d3f_ba6d_939bbb3895b9 (krPDE10c*cAMP) = 2; mwdad9965c_2334_481f_8544_f1a81385a28e (kfD1R*DA) = 0.005; mw3fc2c1ed_0097_4f7f_bcd5_904dc6ad5a56 (kfD1RGolf*DA) = 0.005; mwc23d8bf6_2a60_4760_8bf5_c1bab432ab52 (krD1R*DA) = 5; mw858f28f3_086a_436b_ba23_4fc7372c8884 (krD1RGolf*DA) = 5; DApeak_present = 0; DApeak_steepness = 100
DApeak_startTime = 2; DApeak_duration = 1; DAbasal = 10; DApeak_maximum = 1500; AChdip_present = 0; AChdip_steepness = 100; AChdip_startTime = 2; AChdip_duration = 0.4; AChbasal = 100; AChdip_minimum = 0.001; ModelValue_143 (Initial for AChbasal) = 100; ModelValue_142 (Initial for AChdip_duration) = 0.4
ModelValue_145 (Initial for AChdip_maximum) = 100; ModelValue_144 (Initial for AChdip_minimum) = 0.001; ModelValue_138 (Initial for AChdip_present) = 0; ModelValue_141 (Initial for AChdip_startTime) = 2; ModelValue_140 (Initial for AChdip_steepness) = 100; ModelValue_135 (Initial for DAbasal) = 10; ModelValue_134 (Initial for DApeak_duration) = 1; ModelValue_137 (Initial for DApeak_maximum) = 1500; ModelValue_136 (Initial for DApeak_minimum) = 10; ModelValue_130 (Initial for DApeak_present) = 0; ModelValue_133 (Initial for DApeak_startTime) = 2; ModelValue_132 (Initial for DApeak_steepness) = 100

Initial assignments
- ModelValue_143 = AChbasal
- ModelValue_142 = AChdip_duration
- ModelValue_145 = AChdip_maximum
- ModelValue_144 = AChdip_minimum
- ModelValue_138 = AChdip_present
- ModelValue_141 = AChdip_startTime
- ModelValue_140 = AChdip_steepness
- ModelValue_135 = DAbasal
- ModelValue_134 = DApeak_duration
- ModelValue_137 = DApeak_maximum
- ModelValue_136 = DApeak_minimum
- ModelValue_130 = DApeak_present
- ModelValue_133 = DApeak_startTime
- ModelValue_132 = DApeak_steepness